MNXR109626: Aminoparathion hydrolase

Reaction: 4-aminophenol (MNXM1712) + O,O-diethyl hydrogen thiophosphate (MNXM4569) = aminoparathion (MNXM6169) + H2O (WATER)
Mass and charge balanced.
EC numbers: 3.1.8.1 (aryldialkylphosphatase)

The same reaction in each source database:
- KEGG R05485: Aminoparathion + H2O <=> Diethylthiophosphoric acid + 4-Hydroxyaniline
- MetaCyc AMINOPARATHION-PHOSPHATASE-RXN (Aminoparathion hydrolase; Paraoxonase; aminoparathion phosphatase): amino-parathion + H2O => H+ + diethylthiophosphate + 4-aminophenol
- ModelSEED rxn03781 (R05485; Aminoparathion hydrolase; Paraoxonase; aminoparathion phosphatase): H2O + Aminoparathion = H+ + p-Aminophenol + DETP
